Crizotinib
Homo sapiens, Comparative Toxicogenomics Database, MeSH D000077547

Crizotinib results in decreased activity of protein:
- CACNA1C, KCNH2, SCN5A (PMID 23707608)
- ABCB1, ABCG2 (PMID 28369651)
- ALK (PMID 21030459)
- LCK (PMID 21812414)
- MET (PMID 21405128)

Crizotinib results in decreased phosphorylation of protein:
- ALK, MAPK1, MAPK3 (PMID 21502504)
- RPS6, STAT3 (PMID 22034911)
- AKT1 (PMID 22553343)
- IQGAP1 (PMID 33087447)
- MET (PMID 22233293)

Crizotinib results in decreased expression of protein:
- CD44, CDA, EPCAM, PROM1, VIM (PMID 22973962)
- BIRC2, BIRC5, XIAP (PMID 22729845)

Crizotinib results in increased expression of mRNA:
- FADS2, FASN, HMGCR, HMGCS1, INSIG1, SREBF2 (PMID 23707608)
- CYP3A4 (PMID 23129213)

Crizotinib results in increased cleavage of protein:
- CASP3 (PMID 22729845)
- CASP8 (PMID 31706006)
- PARP1 (PMID 31639374)

Crizotinib results in decreased expression of mRNA:
- CD44, EPCAM, PROM1 (PMID 22973962)

Crizotinib results in increased phosphorylation of protein:
- ACACA (PMID 23707608)
- H2AX (PMID 31639374)

Crizotinib results in decreased stability of protein mutant form:
- ALK, EML4 (PMID 22912387)

Crizotinib results in increased mutagenesis of gene mutant form:
- ALK (PMID 20979473)
- EML4 (PMID 21502504)

Crizotinib results in increased expression of protein:
- BCL2L11 (PMID 22729845)
- F3 (PMID 25569083)

Crizotinib results in increased activity of protein:
- CASP3, CASP7 (PMID 23707608)

Crizotinib results in decreased secretion of protein:
- FSHB, LHB (PMID 22488744)

Crizotinib results in decreased activity of protein mutant form:
- ALK (PMID 21767331)

Crizotinib results in decreased phosphorylation of protein mutant form:
- ALK (PMID 20979473)

Crizotinib results in increased mutagenesis of protein mutant form:
- ALK (PMID 21030459)

Crizotinib results in increased secretion of protein:
- GPT (PMID 29655783)

Crizotinib results in increased mutagenesis of protein:
- MET (PMID 21266357)

Interactions in context:
- Crizotinib inhibits the reaction [ABCB1 protein results in decreased susceptibility to Doxorubicin] (PMID 22233293)
- Crizotinib inhibits the reaction [ABCB1 protein results in decreased susceptibility to Paclitaxel] (PMID 22233293)
- Crizotinib promotes the reaction [ABCB1 protein results in increased hydrolysis of Adenosine Triphosphate] (PMID 22233293)
- EGF protein inhibits the reaction [Crizotinib results in decreased phosphorylation of AKT1 protein] (PMID 22553343)
- HBEGF protein inhibits the reaction [Crizotinib results in decreased phosphorylation of AKT1 protein] (PMID 22553343)
- MET gene mutant form promotes the reaction [Crizotinib results in decreased phosphorylation of AKT1 protein] (PMID 22729845)
- TGFA protein inhibits the reaction [Crizotinib results in decreased phosphorylation of AKT1 protein] (PMID 22553343)
- ALK gene mutant form results in decreased susceptibility to Crizotinib (PMID 22277784)
- ALK gene SNP inhibits the reaction [Crizotinib results in decreased phosphorylation of ALK protein mutant form] (PMID 20979473, 20979473)
- ALK gene SNP results in decreased susceptibility to Crizotinib (PMID 20979473)
- ALK protein affects the susceptibility to Crizotinib (PMID 29458018)
- ALK protein mutant form inhibits the reaction [Crizotinib binds to and results in decreased activity of ALK protein] (PMID 22659414)
- ALK protein mutant form inhibits the reaction [Crizotinib results in decreased activity of ALK protein] (PMID 21030459)
- ALK protein mutant form inhibits the reaction [Crizotinib results in decreased phosphorylation of ALK protein] (PMID 21948233)
- [ALK protein mutant form promotes the reaction [ALK protein binds to Adenosine Triphosphate]] which results in decreased susceptibility to Crizotinib (PMID 22072639)
- ALK protein mutant form results in decreased susceptibility to Crizotinib (PMID 21791641, 21948233, 22235099)
- Crizotinib inhibits the reaction [ALK protein mutant form results in increased phosphorylation of MAPK1 protein] (PMID 23104988)
- Crizotinib inhibits the reaction [ALK protein mutant form results in increased phosphorylation of MAPK3 protein] (PMID 23104988)
- Crizotinib inhibits the reaction [ALK protein results in increased expression of MYCN mRNA] (PMID 22286764)
- Crizotinib inhibits the reaction [ALK protein results in increased expression of MYCN protein] (PMID 22286764)
- Crizotinib results in decreased phosphorylation of and results in decreased activity of ALK protein mutant form (PMID 23104988)
- [Crizotinib results in increased mutagenesis of ALK gene mutant form] which results in decreased susceptibility to Crizotinib (PMID 20979473, 21502504)
- [Crizotinib results in increased mutagenesis of ALK protein mutant form] which results in decreased susceptibility to Crizotinib (PMID 21030459)
- [Crizotinib results in increased mutagenesis of ALK protein mutant form] which results in increased activity of ALK protein (PMID 21030459)
- [Ethylnitrosourea results in increased mutagenesis of ALK protein] inhibits the reaction [Crizotinib results in decreased phosphorylation of ALK protein] (PMID 22034911)
- [Ethylnitrosourea results in increased mutagenesis of ALK protein] which results in decreased susceptibility to Crizotinib (PMID 22034911)
- BCL2L11 protein affects the reaction [Crizotinib results in increased cleavage of CASP3 protein] (PMID 22729845)
- BCL2L11 protein affects the susceptibility to Crizotinib (PMID 22729845)
- MET gene mutant form promotes the reaction [Crizotinib results in increased expression of BCL2L11 protein] (PMID 22729845)
- MET gene mutant form promotes the reaction [Crizotinib results in increased expression of BIRC2 protein] (PMID 22729845)
- MET gene mutant form promotes the reaction [Crizotinib results in increased expression of BIRC5 protein] (PMID 22729845)
- MET gene mutant form promotes the reaction [Crizotinib results in increased cleavage of CASP3 protein] (PMID 22729845)
- [Crizotinib results in decreased expression of CDA protein] which results in increased susceptibility to Gemcitabine (PMID 22973962)
- [[Crizotinib results in decreased phosphorylation of MET protein] which results in increased expression of HGF protein] which results in increased phosphorylation of CRKL protein (PMID 22683780)
- EGF protein inhibits the reaction [Crizotinib results in decreased phosphorylation of MAPK1 protein] (PMID 22553343)
- EGF protein inhibits the reaction [Crizotinib results in decreased phosphorylation of MAPK3 protein] (PMID 22553343)
- EGF protein results in decreased susceptibility to Crizotinib (PMID 22553343)
- EGFR protein promotes the reaction [EGF protein results in decreased susceptibility to Crizotinib] (PMID 22553343)
- Erlotinib Hydrochloride inhibits the reaction [EGF protein results in decreased susceptibility to Crizotinib] (PMID 22553343)
- EGFR protein mutant form results in decreased susceptibility to Crizotinib (PMID 22235099)
- EGFR protein promotes the reaction [HBEGF protein results in decreased susceptibility to Crizotinib] (PMID 22553343)
- EGFR protein promotes the reaction [TGFA protein results in decreased susceptibility to Crizotinib] (PMID 22553343)
- EGFR protein results in decreased susceptibility to Crizotinib (PMID 21791641)
- [EGFR protein results in increased phosphorylation of EGFR protein] which results in decreased susceptibility to Crizotinib (PMID 22277784)
- [Crizotinib results in increased mutagenesis of EML4 gene mutant form] which results in decreased susceptibility to Crizotinib (PMID 21502504)
- [PD 173074 results in decreased activity of FGFR1 protein] inhibits the reaction [[Crizotinib results in decreased phosphorylation of MET protein] which results in increased expression of HGF protein] (PMID 22683780)
- Acetylcysteine inhibits the reaction [Crizotinib results in increased phosphorylation of H2AX protein] (PMID 31639374)
- Erlotinib Hydrochloride inhibits the reaction [HBEGF protein results in decreased susceptibility to Crizotinib] (PMID 22553343)
- HBEGF protein inhibits the reaction [Crizotinib results in decreased phosphorylation of MAPK1 protein] (PMID 22553343)
- HBEGF protein inhibits the reaction [Crizotinib results in decreased phosphorylation of MAPK3 protein] (PMID 22553343)
- HBEGF protein results in decreased susceptibility to Crizotinib (PMID 22553343)
- [Crizotinib results in decreased phosphorylation of MET protein] which results in increased expression of HGF protein (PMID 22683780)
- [[Crizotinib results in decreased phosphorylation of MET protein] which results in increased expression of HGF protein] which results in increased phosphorylation of MAPK1 protein (PMID 22683780)
- [[Crizotinib results in decreased phosphorylation of MET protein] which results in increased expression of HGF protein] which results in increased phosphorylation of MAPK3 protein (PMID 22683780)
- [[Crizotinib results in decreased phosphorylation of MET protein] which results in increased expression of HGF protein] which results in increased phosphorylation of STAT3 protein (PMID 22683780)
- KIT gene mutant form results in decreased susceptibility to Crizotinib (PMID 22277784)
- KRAS protein mutant form results in decreased susceptibility to Crizotinib (PMID 22235099)
- [Crizotinib results in decreased susceptibility to 5-((2,6-dichlorobenzyl)sulfonyl)-3-((3,5-dimethyl-4-((2-(pyrrolidin-1-ylmethyl)pyrrolidin-1-yl)carbonyl)-1H-pyrrol-2-yl)methylene)-1,3-dihydro-2H-indol-2-one] inhibits the reaction [5-((2,6-dichlorobenzyl)sulfonyl)-3-((3,5-dimethyl-4-((2-(pyrrolidin-1-ylmethyl)pyrrolidin-1-yl)carbonyl)-1H-pyrrol-2-yl)methylene)-1,3-dihydro-2H-indol-2-one results in decreased phosphorylation of MAPK1 protein] (PMID 21266357)
- MET gene mutant form promotes the reaction [Crizotinib results in decreased phosphorylation of MAPK1 protein] (PMID 22729845)
- TGFA protein inhibits the reaction [Crizotinib results in decreased phosphorylation of MAPK1 protein] (PMID 22553343)
- [Crizotinib results in decreased susceptibility to 5-((2,6-dichlorobenzyl)sulfonyl)-3-((3,5-dimethyl-4-((2-(pyrrolidin-1-ylmethyl)pyrrolidin-1-yl)carbonyl)-1H-pyrrol-2-yl)methylene)-1,3-dihydro-2H-indol-2-one] inhibits the reaction [5-((2,6-dichlorobenzyl)sulfonyl)-3-((3,5-dimethyl-4-((2-(pyrrolidin-1-ylmethyl)pyrrolidin-1-yl)carbonyl)-1H-pyrrol-2-yl)methylene)-1,3-dihydro-2H-indol-2-one results in decreased phosphorylation of MAPK3 protein] (PMID 21266357)
- MET gene mutant form promotes the reaction [Crizotinib results in decreased phosphorylation of MAPK3 protein] (PMID 22729845)
- TGFA protein inhibits the reaction [Crizotinib results in decreased phosphorylation of MAPK3 protein] (PMID 22553343)
- [5-((2,6-dichlorobenzyl)sulfonyl)-3-((3,5-dimethyl-4-((2-(pyrrolidin-1-ylmethyl)pyrrolidin-1-yl)carbonyl)-1H-pyrrol-2-yl)methylene)-1,3-dihydro-2H-indol-2-one results in increased mutagenesis of MET protein] which results in decreased susceptibility to Crizotinib (PMID 21266357)
- Crizotinib binds to and results in decreased activity of MET protein (PMID 21266357)
- Crizotinib inhibits the reaction [5-((2,6-dichlorobenzyl)sulfonyl)-3-((3,5-dimethyl-4-((2-(pyrrolidin-1-ylmethyl)pyrrolidin-1-yl)carbonyl)-1H-pyrrol-2-yl)methylene)-1,3-dihydro-2H-indol-2-one binds to and results in decreased activity of MET protein] (PMID 21266357)
- [Crizotinib results in decreased susceptibility to 5-((2,6-dichlorobenzyl)sulfonyl)-3-((3,5-dimethyl-4-((2-(pyrrolidin-1-ylmethyl)pyrrolidin-1-yl)carbonyl)-1H-pyrrol-2-yl)methylene)-1,3-dihydro-2H-indol-2-one] inhibits the reaction [5-((2,6-dichlorobenzyl)sulfonyl)-3-((3,5-dimethyl-4-((2-(pyrrolidin-1-ylmethyl)pyrrolidin-1-yl)carbonyl)-1H-pyrrol-2-yl)methylene)-1,3-dihydro-2H-indol-2-one results in decreased phosphorylation of MET protein] (PMID 21266357)
- [Crizotinib results in increased mutagenesis of MET protein] inhibits the reaction [Crizotinib binds to and results in decreased activity of MET protein] (PMID 21266357)
- MET gene mutant form promotes the reaction [Crizotinib results in decreased phosphorylation of MET protein] (PMID 22729845, 22729845)
- MET gene mutant form promotes the reaction [Crizotinib results in decreased phosphorylation of STAT3 protein] (PMID 22729845)
- MET gene mutant form promotes the reaction [Crizotinib results in increased expression of XIAP protein] (PMID 22729845)
- MET gene mutant form results in increased susceptibility to Crizotinib (PMID 22729845)
- MET protein affects the susceptibility to Crizotinib (PMID 31706006)
- benzyloxycarbonylvalyl-alanyl-aspartyl fluoromethyl ketone inhibits the reaction [Crizotinib results in increased cleavage of PARP1 protein] (PMID 31706006)
- Erlotinib Hydrochloride inhibits the reaction [TGFA protein results in decreased susceptibility to Crizotinib] (PMID 22553343)
- TGFA protein results in decreased susceptibility to Crizotinib (PMID 22553343)
- TWIST1 protein results in decreased susceptibility to Crizotinib (PMID 22155737)

Effects on cell and tissue processes:
- Crizotinib results in increased activation of cysteine-type endopeptidase activity involved in apoptotic process, in Hepatocytes, Cells, Cultured (PMID 29655783)
- benzyloxycarbonylvalyl-alanyl-aspartyl fluoromethyl ketone inhibits the reaction [Crizotinib results in increased apoptotic process], in Keratinocytes, Cell Line, Transformed (PMID 31706006)
- Crizotinib results in increased apoptotic process, in Hepatocytes, Cell Line (PMID 31639374)
- Crizotinib results in increased apoptotic process, in Keratinocytes, Cell Line, Transformed (PMID 31706006)
- Crizotinib results in decreased ATP biosynthetic process, in Hepatocytes, Cells, Cultured (PMID 29655783)
- Crizotinib results in increased cell death, in Pluripotent Stem Cells, Myocytes, Cardiac (PMID 31533062)
- Crizotinib results in increased cell death, in Hepatocytes, Cells, Cultured (PMID 31639374)
- Crizotinib affects cell population proliferation, in HEK293 Cells (PMID 21812414)
- [Crizotinib co-treated with palbociclib co-treated with tocophersolan] results in decreased cell population proliferation, in Lung, Cell Line, Tumor (PMID 25308930)
- [Crizotinib co-treated with tocophersolan] results in decreased cell population proliferation, in Lung, Cell Line, Tumor (PMID 25308930)
- Crizotinib promotes the reaction [[TVB-3664 co-treated with trametinib] results in decreased cell population proliferation], in Melanocytes, Cell Line, Tumor (PMID 37072838)
- Crizotinib results in decreased cell population proliferation, in T-Lymphocytes, Cell Line, Tumor (PMID 21812414)
- Crizotinib results in decreased cell population proliferation, in Lymphocytes, Cell Line, Tumor (PMID 21812414)
- Crizotinib results in decreased cell population proliferation, in Brain, Cell Line, Tumor (PMID 21812414)
- Crizotinib results in decreased cell population proliferation, in Lung, Cell Line, Tumor (PMID 21812414)
- [Sildenafil Citrate co-treated with Crizotinib co-treated with palbociclib co-treated with tocophersolan] results in decreased cell population proliferation, in Lung, Cell Line, Tumor (PMID 25308930)
- benzyloxycarbonylvalyl-alanyl-aspartyl fluoromethyl ketone inhibits the reaction [Crizotinib results in decreased cellular metabolic process], in Keratinocytes, Cell Line, Transformed (PMID 31706006)
- benzyloxycarbonylvalyl-alanyl-aspartyl fluoromethyl ketone inhibits the reaction [Crizotinib results in decreased cellular metabolic process], in Keratinocytes, Cells, Cultured (PMID 31706006)
- Crizotinib results in decreased cellular metabolic process, in Keratinocytes, Cell Line, Transformed (PMID 31706006)
- Crizotinib results in decreased cellular metabolic process, in Keratinocytes, Cells, Cultured (PMID 31706006)
- Crizotinib results in decreased cellular metabolic process, in A549 Cells (PMID 34861243)
- Crizotinib results in decreased cellular metabolic process, in Lung, Cell Line, Tumor (PMID 34861243)
- MET protein affects the reaction [Crizotinib results in decreased cellular metabolic process], in Keratinocytes, Cell Line, Transformed (PMID 31706006)
- Crizotinib results in decreased heart contraction, in Pluripotent Stem Cells, Myocytes, Cardiac (PMID 31533062)
- Crizotinib results in decreased peptidyl-tyrosine phosphorylation, in Lung, Cell Line, Tumor (PMID 33087447)
- [Crizotinib results in decreased peptidyl-tyrosine phosphorylation] which results in decreased phosphorylation of IQGAP1 protein, in Lung, Cell Line, Tumor (PMID 33087447)
- Acetylcysteine inhibits the reaction [Crizotinib results in increased reactive oxygen species biosynthetic process], in Hepatocytes, Cell Line, Intracellular Space (PMID 31639374)
- Crizotinib results in increased reactive oxygen species biosynthetic process, in Hepatocytes, Cell Line, Intracellular Space (PMID 31639374)
- Crizotinib affects regulation of mitochondrial membrane potential, in Hepatocytes, Cell Line, Mitochondria (PMID 31639374)
- Crizotinib results in decreased sarcomere organization, in Pluripotent Stem Cells, Myocytes, Cardiac (PMID 31533062)
